# Cysteine biosynthesis
KEGG network element N01628, Homo sapiens
Type: Reference

[Definition]
Ser+Hcy -- CBS >> CTH -> Cys

[Steps]
1. Ser+Hcy (L-Serine+L-Homocysteine) is converted or moved to Cys (L-Cysteine) by CBS, then CTH.

[Metabolites]
L-Serine (C00065)
L-Homocysteine (C00155)
L-Cysteine (C00097)

[Genes]
CBS; cystathionine beta-synthase (GeneID 875)
CBS; cystathionine beta-synthase like (GeneID 102724560)
CTH; cystathionine gamma-lyase (GeneID 1491)

[Network maps]
Methionine metabolism (nt06030)

[Pathways]
Cysteine and methionine metabolism (hsa00270)

[References]
Brosnan JT and Brosnan ME. The sulfur-containing amino acids: an overview. J Nutr 136:1636S-1640S (2006) doi:10.1093/jn/136.6.1636S
Finkelstein JD and Martin JJ. Homocysteine. Int J Biochem Cell Biol 32:385-9 (2000) doi:10.1016/s1357-2725(99)00138-7
